Propanoate degradation in Antarctic bacterium DS2-3R

Class: Organic acid metabolism

Member: 2-methylcitrate synthase, gene gltA, UniProt O34002, EC 2.3.3.5, 2.3.3.16
  propanoyl-CoA + oxaloacetate + H2O = (2S,3S)-2-methylcitrate + CoA + H(+) [RHEA:23780] PMID:9579066
  oxaloacetate + acetyl-CoA + H2O = citrate + CoA + H(+) [RHEA:16845] PMID:9310359, PMID:9579066
  Evidence for the pathway: curator inference (PMID:9579066)
